GLRA1: pathway-derived functional interactions
Reactome functional interaction network. Organism: Homo sapiens.

GLRA1 is functionally linked, without direction, to [same complex, shared input] NBEA.
GLRA1 is functionally linked, without direction, to [same complex] GLRB.